Relations of Homo sapiens MIR3162 in Comparative Toxicogenomics Database, through Pathway Commons

MIR3162 is affected by decabromodiphenyl ether [PMID 34166751]; doxorubicin [PMID 26842497].